Reaction: Taurodeoxycholic acid 3-sulfate [side 1] + hydrogencarbonate [side 2] = Taurodeoxycholic acid 3-sulfate [side 2] + hydrogencarbonate [side 1]
Mass and charge balanced. Transport between compartments.

The same reaction in each source database:
- BiGG: Bicarbonate [extracellular] + Taurodeoxycholic acid 3-sulfate [cytosol] = Bicarbonate [cytosol] + Taurodeoxycholic acid 3-sulfate [extracellular]

Names: Taurodeoxycholic acid 3-sulfate transport via bicarbonate countertransport

Source identifiers: BiGG TDCA3St
MetaNetX MNXR162922
